Edivoxetine
KEGG drug group DG01310

Class
  Neuropsychiatric agent
  DG03085  Selective norepinephrine reuptake inhibitor (NRI)

Members
  D09890  Edivoxetine (USAN/INN)
  D09891  Edivoxetine hydrochloride (USAN)
